Organism: Brucella abortus (strain S19)

Sub-pathway: O-acetyl-L-homoserine from L-homoserine
Step 1 of 1: Homoserine O-acetyltransferase, gene metAA (BAbS19_II06980), UniProt B2SBF6, EC 2.3.1.31
  L-homoserine + acetyl-CoA = O-acetyl-L-homoserine + CoA [RHEA:13701]
  Location: Cytoplasm
  Evidence for the pathway: by sequence model

Pathway: L-methionine biosynthesis via de novo pathway (amino-acid biosynthesis) in Brucella abortus (strain S19).
